# 6-phosphogluconate dehydrogenase, decarboxylating (PGD, UniProt F2Z4G6)

Organism: not recorded
EC: 1.1.1.44
Copies in the complex: 2

## Reactions catalysed
6-Phosphogluconic acid + NADP => D-Ribulose 5-phosphate + Carbon dioxide + NADPH

## Function
Catalyzes the oxidative decarboxylation of 6-phosphogluconate to ribulose 5-phosphate and CO(2), with concomitant reduction of NADP to NADPH.